Organism: Homo sapiens
Source: HTRIdb
Content: experimentally verified transcription factor binding to human genes, grouped by technique and paper

Chromatin Immunoprecipitation, PMID 19340300 (1):
CDKN2A

Transcription factor: THAP7 (THAP domain containing 7)
